MNXR106028: Major Facilitator(MFS)

Reaction: (R)-3-hydroxybutanoate [side 1] + acetoacetate [side 2] = (R)-3-hydroxybutanoate [side 2] + acetoacetate [side 1]
Mass and charge balanced. Transport between compartments.
EC numbers: 2.A.1.13.1

The same reaction in each source database:
- BiGG r2126 (Major Facilitator(MFS)): Acetoacetate [cytosol] + (R)-3-Hydroxybutanoate [extracellular] = Acetoacetate [extracellular] + (R)-3-Hydroxybutanoate [cytosol]
- VMH r2126: (R)-3-hydroxybutyrate [cytosol] + Acetoacetate [extracellular] => Acetoacetate [cytosol] + (R)-3-hydroxybutyrate [extracellular]
